Axin-p53-HIPK2 complex

Organism: Homo sapiens

Subunits:
Axin-1 (AXIN1, UniProt O15169). Component of the beta-catenin destruction complex required for regulating CTNNB1 levels through phosphorylation and ubiquitination, and modulating Wnt-signaling. Controls dorsoventral patterning via two opposing effects; down-regulates CTNNB1 to inhibit the Wnt signaling pathway and ventralize embryos, but also dorsalizes embryos by activating a Wnt-independent JNK signaling pathway. In Wnt signaling, probably facilitates the phosphorylation of CTNNB1 and APC by GSK3B. Likely to function as a tumor suppressor. Facilitates the phosphorylation of TP53 by HIPK2 upon ultraviolet irradiation. Enhances TGF-beta signaling by recruiting the RNF111 E3 ubiquitin ligase and promoting the degradation of inhibitory SMAD7. Also component of the AXIN1-HIPK2-TP53 complex which controls cell growth, apoptosis and development.
Homeodomain-interacting protein kinase 2 (HIPK2, UniProt Q9H2X6), EC 2.7.11.1. Protein kinase acting as a corepressor of several transcription factors, including SMAD1 and POU4F1/Brn3a and probably NK homeodomain transcription factors. Inhibits cell growth and promotes apoptosis. Involved in transcriptional activation of TP53 and TP73. Phosphorylation of TP53 may be mediated by a TP53-HIPK2-AXIN1 complex. In response to TGFB, cooperates with DAXX to activate JNK. Phosphorylates the antiapoptotic factor CTBP1 and promotes its proteasomal degradation. In the Wnt/beta-catenin signaling pathway acts as an intermediate kinase between TAK1 and NLK to promote the proteasomal degradation of MYB. Phosphorylates CBX4 upon DNA damage and promotes its E3 SUMO-protein ligase activity. PML, HIPK2 and FBXO3 may act synergically to activate p53/TP53-dependent transactivation
Cellular tumor antigen p53 (TP53, UniProt P04637). Acts as a tumor suppressor in many tumor types; induces growth arrest or apoptosis depending on the physiological circumstances and cell type. Involved in cell cycle regulation as a trans-activator that acts to negatively regulate cell division by controlling a set of genes required for this process. One of the activated genes is an inhibitor of cyclin-dependent kinases. Apoptosis induction seems to be mediated either by stimulation of BAX and FAS antigen expression, or by repression of Bcl-2 expression. In cooperation with mitochondrial PPIF is involved in activating oxidative stress-induced necrosis; the function is largely independent of transcription. Induces the transcription of long intergenic non-coding RNA p21 (lincRNA-p21) and lincRNA-Mkln1. LincRNA-p21 participates in TP53-dependent transcriptional repression leading to apoptosis and seem to have to effect on cell-cycle regulation. Implicated in Notch signaling cross-over. Prevents CDK7 kinase activity when associated to CAK complex in response to DNA damage, thus stopping cell cycle progression. Isoform 2 enhances the transactivation activity of isoform 1 from some but not all TP53-inducible promoters. Isoform 4 suppresses transactivation activity and impairs growth suppression mediated by isoform 1. Isoform 7 inhibits isoform 1-mediated apoptosis. Regulates the circadian clock by repressing CLOCK-ARNTL/BMAL1-mediated transcriptional activation of PER2 (PubMed:24051492).